Compound: Pancracine
KEGG compound C12186

## Properties
- Formula: C16H17NO4
- Exact mass: 287.1158
- Mol weight: 287.31

## Cross-references
- PubChem: 14332
- ChEBI: 31958
- KNApSAcK: C00028793
- J-GLOBAL: J15.881J
